Organism: Arabidopsis thaliana
Source: AGRIS AtRegNet

Activated targets (1):
- BHLH101 (AT5G04150), basic helix-loop-helix (bHLH) DNA-binding superfamily protein: direct, PMID 26921305

Targets with no stated sign (2):
- PHV (AT1G30490), Homeobox-leucine zipper family protein / lipid-binding START domain-containing protein: direct, Taylor-Teeples et al. 2014, PMID 25533953
- bHLH104 (AT4G14410), basic helix-loop-helix (bHLH) DNA-binding superfamily protein: direct, PMID 26921305

Regulon: bHLH34 regulon
Regulator gene: AT3G23210, basic helix-loop-helix (bHLH) DNA-binding superfamily protein
